# SutR regulon

Organism: Arthrobacter sp. FB24
Source: RegPrecise 3
Regulator type: Transcription factor
Regulation mode: repressor
Size: 2 genes in 1 operons
Method: comparative genomics reconstruction; positions are relative to the first gene's start codon

Regulated operons:
Operon sutR-sufP
  Site: ATGATGGATTCATCAT at -80 (score 6.4)
  sutR (Arth_3028): Predicted sulfate transport transcriptional regulator SutR, ArsR family
  sufP (Arth_3029): Predicted sulfate permease

Biological process: Sulfur metabolism
Effector: Sulfate
Regulator family: ArsR
Regulator locus tag: Arth_3028
Regulog: SutR - Micrococcineae
